Peptidase T (gene PEPT, UniProt Q89YZ7, HMDBP14579); also called Aminotripeptidase, Tripeptide aminopeptidase, Tripeptidase

Organism: Bacteroides thetaiotaomicron VPI-5482
EC: 3.4.11.4
Specific function: Cleaves the N-terminal amino acid of tripeptides.
Domains: Peptidase_M20 (PF01546), M20_dimer (PF07687)

Associated metabolites:
Tripeptide

Gene Ontology:
Biological process: peptide catabolic process
Cellular component: cytosol
Molecular function: zinc ion binding; tripeptide aminopeptidase activity; metallopeptidase activity

References:
PMID 12663928